# D-tagatose-1,6-bisphosphate aldolase subunit GatZ (gene GATZ, UniProt A1ACW1, HMDBP13232)

Organism: Escherichia coli APEC O1
Specific function: Component of the tagatose-1,6-bisphosphate aldolase GatYZ that is required for full activity and stability of the Y subunit. Could have a chaperone-like function for the proper and stable folding of GatY. When expressed alone, GatZ does not show any aldolase activity. Is involved in the catabolism of galactitol.
Domains: GatZ_KbaZ-like (PF08013)

## Pathways
D-tagatose 6-phosphate degradation; Galactose metabolism (map00052)

## Gene Ontology
Biological process: galactitol catabolic process; D-tagatose 6-phosphate catabolic process
Molecular function: catalytic activity

## References
PMID 17293413